Possible Homo sapiens genes, matched automatically to the figure's text: RHOD, RHOA, ACTA1, ACTA2, ACTG1, ACTB, ACTC1, ACTG2, GRIA1

Caption: Working model of tomosyn function in regulating dendritic stability. (a) Mechanistic regulation of tomosyn in the maintenance of dendritic stability and AMPA receptor trafficking. Tomosyn regulates dendritic stability and AMPA receptor trafficking via inhibition of the RhoA signaling pathway. (b) Schematic model of spine loss, GluR1 trafficking impairment in tomosyn knockdown or autism‐associated variants rescued neurons [Color figure can be viewed at https://www.wileyonlinelibrary.com]
Paper: Tomosyn regulates the small RhoA GTPase to control the dendritic stability of neurons and the surface expression of AMPA receptors. Wenjuan Shen, et al. J Neurosci Res. 2020 Jun;98(6):1213-1231. PMC7216846, F8
Pathway figure: Working model of tomosyn function in regulating dendritic stability
